Disease: Kindler syndrome
KEGG disease H00588
Category: Skin disease

Kindler syndrome is a rare autosomal recessive disease characterized by blister, poikiloderma, skin atrophy, and photosensitivity.

Genes
KIND1 (FERM domain containing kindlin 1)

Pathways
Integrin signaling (hsa04518)

Networks
Integrin signaling (nt06548)

Parent group
Epidermolysis bullosa

Classification
Human diseases in ICD-11 classification > 14 Diseases of the skin > Genetic or developmental disorders affecting the skin > Genetically-determined epidermolysis bullosa > EC33  Syndromic epidermolysis bullosa
Pathway-based classification of diseases > Cellular processes > nt06548  Integrin signaling

Comment
For epidermolysis bullosa, see H00584-H00587.

Cross-references
ICD-11: EC33
MeSH: C536321
OMIM: 173650

References
Sawamura D et al. Overview of epidermolysis bullosa. J Dermatol 37:214-9 (2010) doi:10.1111/j.1346-8138.2009.00800.x
Jobard F et al. Identification of mutations in a new gene encoding a FERM family protein with a pleckstrin homology domain in Kindler syndrome. Hum Mol Genet 12:925-35 (2003) doi:10.1093/hmg/ddg097
